rhto: Phenylalanine, tyrosine and tryptophan biosynthesis
Organism: Rhodotorula toruloides
31 reactions and 19 genes.

1. 2-deoxy-D-arabino-heptulosonate 7-phosphate synthetase (r_0020), EC 2.5.1.54
   D-erythrose 4-phosphate + H2O + phosphoenolpyruvate -> 7-phospho-2-dehydro-3-deoxy-D-arabino-heptonic acid + phosphate  (mitochondrion)
   Genes: RHTO_02272 or RHTO_03757
   Note: Included by getModelFromHomology

2. 3-deoxy-D-arabino-heptulosonate 7-phosphate synthetase (r_0042), EC 2.5.1.54
   D-erythrose 4-phosphate + H2O + phosphoenolpyruvate -> 7-phospho-2-dehydro-3-deoxy-D-arabino-heptonic acid + phosphate  (cytoplasm)
   Genes: RHTO_02272 or RHTO_03757
   Note: Included by getModelFromHomology

3. 3-dehydroquinate synthase (r_0040), EC 1.1.1.25, 2.5.1.19, 2.7.1.71, 4.2.1.10, 4.2.3.4
   7-phospho-2-dehydro-3-deoxy-D-arabino-heptonic acid -> 3-dehydroquinate + phosphate  (cytoplasm)
   Genes: RHTO_01057
   Note: Included by getModelFromHomology

4. 3-dehydroquinate dehydratase (r_0039), EC 1.1.1.25, 2.5.1.19, 2.7.1.71, 4.2.1.10, 4.2.3.4
   3-dehydroquinate -> 3-dehydroshikimate + H2O  (cytoplasm)
   Genes: RHTO_01057
   Note: Included by getModelFromHomology

5. shikimate dehydrogenase (r_0996), EC 1.1.1.25, 2.5.1.19, 2.7.1.71, 4.2.1.10, 4.2.3.4
   3-dehydroshikimate + H+ + NADPH -> NADP(+) + shikimate  (cytoplasm)
   Genes: RHTO_01057
   Note: Included by getModelFromHomology

6. prephenate dehydrogenase (NADP) (r_0939), EC 1.3.1.13
   NADP(+) + prephenate -> 3-(4-hydroxyphenyl)pyruvate + carbon dioxide + NADPH  (cytoplasm)
   Genes: RHTO_05944
   Note: Included by getModelFromHomology

7. tyrosine transaminase (r_1063), EC 2.6.1.39, 2.6.1.57
   3-(4-hydroxyphenyl)pyruvate + L-glutamate <-> 2-oxoglutarate + L-tyrosine  (cytoplasm)
   Genes: RHTO_00143 or RHTO_01136 or RHTO_07034
   Note: Identified by MENECO to produce biomass components

8. 2-aminoadipate transaminase (r_0018), EC 2.6.1.39, 2.6.1.57, 2.6.1.7
   2-oxoadipic acid + L-glutamate <-> 2-oxoglutarate + L-2-aminoadipate  (cytoplasm)
   Genes: RHTO_07353
   Note: Included by getModelFromHomology

9. aspartate transaminase (r_0216), EC 2.6.1.1
   2-oxoglutarate + L-aspartate <-> L-glutamate + oxaloacetate  (cytoplasm)
   Genes: RHTO_00425 or RHTO_01027
   Note: Included by getModelFromHomology

10. histidinol-phosphate transaminase (r_0538), EC 2.6.1.9
   3-(imidazol-4-yl)-2-oxopropyl dihydrogen phosphate + L-glutamate -> 2-oxoglutarate + L-histidinol phosphate  (cytoplasm)
   Genes: RHTO_06254
   Note: Included by getModelFromHomology

11. L-erythro-4-hydroxyglutamate:2-oxoglutarate aminotransferase (r_0681), EC 2.6.1.1
   2-oxoglutarate + erythro-4-hydroxy-L-glutamic acid -> 4-hydroxy-2-oxoglutarate + L-glutamate  (cytoplasm)
   Genes: RHTO_00425 or RHTO_01027
   Note: Included by getModelFromHomology

12. phenylalanine transaminase (r_0851), EC 2.6.1.39, 2.6.1.57
   2-oxoglutarate + L-phenylalanine <-> keto-phenylpyruvate + L-glutamate  (cytoplasm)
   Genes: RHTO_00143 or RHTO_01136 or RHTO_07034
   Note: Identified by MENECO to produce biomass components

13. phenylalanine transaminase (r_2117), EC 2.6.1.57, 2.6.1.7
   L-phenylalanine + pyruvate <-> keto-phenylpyruvate + L-alanine  (cytoplasm)
   Genes: RHTO_07034
   Note: Identified by MENECO to produce biomass components

14. tryptophan transaminase (r_2118), EC 2.6.1.57, 2.6.1.7
   keto-phenylpyruvate + L-tryptophan -> indole-3-pyruvate + L-phenylalanine  (cytoplasm)
   Genes: RHTO_07034
   Note: Identified by MENECO to produce biomass components

15. tyrosine transaminase (r_2119), EC 2.6.1.57, 2.6.1.7
   3-(4-hydroxyphenyl)pyruvate + L-alanine <-> L-tyrosine + pyruvate  (cytoplasm)
   Genes: RHTO_07034
   Note: Identified by MENECO to produce biomass components

16. tryptophan transaminase (r_1056), EC 2.6.1.39, 2.6.1.57
   2-oxoglutarate + L-tryptophan -> indole-3-pyruvate + L-glutamate  (cytoplasm)
   Genes: RHTO_00143 or RHTO_01136 or RHTO_07034
   Note: Identified by MENECO to produce biomass components

17. shikimate kinase (r_0997), EC 1.1.1.25, 2.5.1.19, 2.7.1.71, 4.2.1.10, 4.2.3.4
   ATP + shikimate -> 3-phosphoshikimic acid + ADP + H+  (cytoplasm)
   Genes: RHTO_01057
   Note: Included by getModelFromHomology

18. 3-phosphoshikimate 1-carboxyvinyltransferase (r_0065), EC 1.1.1.25, 2.5.1.19, 2.7.1.71, 4.2.1.10, 4.2.3.4
   3-phosphoshikimic acid + phosphoenolpyruvate -> 5-O-(1-carboxyvinyl)-3-phosphoshikimic acid + phosphate  (cytoplasm)
   Genes: RHTO_01057
   Note: Included by getModelFromHomology

19. chorismate synthase (r_0279), EC 4.2.3.5
   5-O-(1-carboxyvinyl)-3-phosphoshikimic acid -> chorismate + phosphate  (cytoplasm)
   Genes: RHTO_05784
   Note: Included by getModelFromHomology

20. anthranilate synthase (r_0203), EC 4.1.3.27
   chorismate + L-glutamine -> anthranilate + H+ + L-glutamate + pyruvate  (cytoplasm)
   Genes: RHTO_02730 and RHTO_02564
   Note: Included by getModelFromHomology

21. anthranilate phosphoribosyltransferase (r_0202), EC 2.4.2.18
   anthranilate + PRPP -> diphosphate + N-(5-phospho-beta-D-ribosyl)anthranilate  (cytoplasm)
   Genes: RHTO_07763
   Note: Included by getModelFromHomology

22. phosphoribosylanthranilate isomerase (r_0913), EC 5.3.1.24
   N-(5-phospho-beta-D-ribosyl)anthranilate -> 1-(2-carboxyphenylamino)-1-deoxy-D-ribulose 5-phosphate  (cytoplasm)
   Genes: RHTO_02564
   Note: Identified from homology to Yarrowia lipolytica

23. indole-3-glycerol-phosphate synthase (r_0566), EC 4.1.1.48, 4.1.3.27
   1-(2-carboxyphenylamino)-1-deoxy-D-ribulose 5-phosphate + H+ -> 1-C-(indol-3-yl)glycerol 3-phosphate + carbon dioxide + H2O  (cytoplasm)
   Genes: RHTO_02564
   Note: Included by getModelFromHomology

24. tryptophan synthase (indoleglycerol phosphate) (r_1055), EC 4.2.1.20
   1-C-(indol-3-yl)glycerol 3-phosphate + L-serine -> glyceraldehyde 3-phosphate + H2O + L-tryptophan  (cytoplasm)
   Genes: RHTO_04213 or RHTO_04214
   Note: Included by getModelFromHomology

25. chorismate mutase (r_0278), EC 5.4.99.5
   chorismate -> prephenate  (cytoplasm)
   Genes: RHTO_03895
   Note: Included by getModelFromHomology

26. prephenate dehydratase (r_0938), EC 4.2.1.51
   H+ + prephenate -> carbon dioxide + H2O + keto-phenylpyruvate  (cytoplasm)
   Genes: RHTO_03474
   Note: Included by getModelFromHomology

27. aspartate transaminase (r_0217), EC 2.6.1.1
   L-glutamate + oxaloacetate -> 2-oxoglutarate + L-aspartate  (mitochondrion)
   Genes: RHTO_01027
   Note: Included by getModelFromHomology

28. L-erythro-4-hydroxyglutamate:2-oxoglutarate aminotransferase (r_0682), EC 2.6.1.1
   2-oxoglutarate + erythro-4-hydroxy-L-glutamic acid -> 4-hydroxy-2-oxoglutarate + L-glutamate  (mitochondrion)
   Genes: RHTO_01027
   Note: Included by getModelFromHomology

29. aspartate transaminase (r_0218), EC 2.6.1.1
   2-oxoglutarate + L-aspartate <-> L-glutamate + oxaloacetate  (peroxisome)
   Genes: RHTO_00425 or RHTO_01027
   Note: Included by getModelFromHomology

30. tyrosine transaminase (r_1065), EC 2.6.1.1
   3-(4-hydroxyphenyl)pyruvate + L-glutamate -> 2-oxoglutarate + L-tyrosine  (peroxisome)
   Genes: RHTO_00425 or RHTO_01027
   Note: Included by getModelFromHomology

31. L-erythro-4-hydroxyglutamate:2-oxoglutarate aminotransferase (r_0683), EC 2.6.1.1
   2-oxoglutarate + erythro-4-hydroxy-L-glutamic acid -> 4-hydroxy-2-oxoglutarate + L-glutamate  (peroxisome)
   Genes: RHTO_00425 or RHTO_01027
   Note: Included by getModelFromHomology